MNXR198543: Aminotransferase

Reaction: (S)-3-methyl-2-oxopentanoate + L-tyrosine = 3-(4-hydroxyphenyl)pyruvate + L-isoleucine
Mass and charge balanced.
Compounds:
- (S)-3-methyl-2-oxopentanoate (MNXM1363845; chebi:35146), C6H9O3, charge -1, SMILES CC[C@H](C)C(=O)C(=O)[O-]
- L-tyrosine (MNXM76; chebi:58315), C9H11NO3, charge 0, SMILES [NH3+][C@@H](CC1=CC=C(O)C=C1)C(=O)[O-]
- 3-(4-hydroxyphenyl)pyruvate (MNXM153; chebi:36242), C9H7O4, charge -1, SMILES O=C([O-])C(=O)CC1=CC=C(O)C=C1
- L-isoleucine (MNXM728337; chebi:58045), C6H13NO2, charge 0, SMILES CC[C@H](C)[C@H]([NH3+])C(=O)[O-]

The same reaction in each source database:
- ModelSEED rxn11207 (Aminotransferase; rll_31): L-Tyrosine + 3MOP = L-Isoleucine + p-hydroxyphenylpyruvate
